# Amlexanox Drug Metabolism Action Pathway (SMP0143455, PW145123)

Organism: Homo sapiens
Category: Metabolite Pathway / Drug Action

## Compounds and other labels in the diagram
Amlexanox